ND2, ['NADH dehydrogenase subunit 2'] (Rattus norvegicus)
=========================================================

Lipid-related gene in the LIPID MAPS Proteome Database (LMP012560). Gene ID 26194. UniProt Q8HID0.

Alternate names: NADH dehydrogenase subunit 2;
EC Number: 1.6.5.3
Catalytic Activity: NADH + ubiquinone + 5 H(+)(In) = NAD(+) + ubiquinol + 4 H(+)(Out). {ECO:0000256 RuleBase:RU003403, ECO:0000256 SAAS:SAAS00093735}.
Function: Core subunit of the mitochondrial membrane respiratory chain NADH dehydrogenase (Complex I) that is believed to belong to the minimal assembly required for catalysis. Complex I functions in the transfer of electrons from NADH to the respiratory chain. The immediate electron acceptor for the enzyme is believed to be ubiquinone
Similarity: Belongs to the complex I subunit 2 family
Subcellular Location: Mitochondrion inner membrane ; Multi-pass membrane protein {ECO:0000256 RuleBase:RU003403, ECO:0000256 SAAS:SAAS00093751}.
KEGG pathways: Metabolic pathways; NADH:ubiquinone oxidoreductase, mitochondria; Oxidative phosphorylation; Parkinson's disease
Reactome pathways: Metabolism; Respiratory electron transport; Respiratory electron transport, ATP synthesis by chemiosmotic coupling, and heat production by uncoupling proteins.; The citric acid (TCA) cycle and respiratory electron transport
GO function: NADH dehydrogenase (ubiquinone) activity (IEA)
GO process: mitochondrial electron transport, NADH to ubiquinone (IEA); reactive oxygen species metabolic process (IEA)
GO component: integral component of membrane (IEA); mitochondrial respiratory chain complex I (IEA)
Domains: NADH dehydrogenase subunit 2, C-terminal; NADH:quinone oxidoreductase/Mrp antiporter, membrane subunit; NADH:ubiquinone oxidoreductase, chain 2